lomaiviticin A, lomaiviticin C, lomaiviticin D, lomaiviticin E biosynthetic gene cluster from Salinispora pacifica (MIBiG BGC0000240)

Organism: Salinispora pacifica (NCBI taxon 351187)
Biosynthetic class: PKS, Type II; saccharide, hybrid/tailoring (glycosyltransferase lom55; glycosyltransferase lom48)
Locus: KF731828.1. Evidence linking the locus to the compound: Knock-out studies; Enzymatic assays
Annotation: completeness unknown, quality questionable.

Compounds
- lomaiviticin A: C68H80N6O24, 1364.5224 Da; SMILES CC[C@@]1(OC2CC(OC)C(O)C(C)O2)[C@H](OC2CC(O)C(C(C)O2)N(C)C)C2=C(C3=C(C2=[N+]=[N-])C(=O)C2=C(O)C=CC(O)=C2C3=O)C(=O)[C@@H]1[C@H]1C(=O)C2=C([C@@H](O[C@H]3CC(O)[C@@H](C(C)O3)N(C)C)[C@@]1(CC)OC1CC(OC)C(O)C(C)O1)C(=[N+]=[N-])C1=C2C(=O)C2=C(O)C=CC(O)=C2C1=O; bioactivity: antibacterial, cytotoxic; database ids npatlas:NPA06818, pubchem:56841540
- lomaiviticin C: C68H82N4O24, 1338.5319 Da; SMILES O=C([C@@]([C@@]([C@@](O[C@H]1C[C@H](OC)[C@@H](O)[C@H](C)O1)(CC)[C@@H]2O[C@@H]3C[C@H](O)[C@@H](N(C)C)[C@H](C)O3)([H])C(C(C4=C5C(C6=C(O)C=CC(O)=C6C4=O)=O)=C2C5=[N+]=[N-])=O)([H])[C@@](O[C@@H]7O[C@@H](C)[C@H](O)[C@@H](OC)C7)(CC)[C@@H]8O[C@@H]9C[C@H](O)[C@@H](N(C)C)[C@H](C)O9)C%10=C8C=C%11C%10=C(O)C%12=C(O)C=CC(O)=C%12C%11=O; bioactivity: antibacterial, cytotoxic
- lomaiviticin D: C69H84N4O24, 1352.5475 Da; SMILES O=C([C@@]([C@@]([C@@](O[C@H]1C[C@H](OC)[C@@H](O)[C@H](C)O1)(CC)[C@@H]2O[C@@H]3C[C@H](O)[C@@H](N(C)C)[C@H](C)O3)([H])C(C(C4=C5C(C6=C(O)C=CC(O)=C6C4=O)=O)=C2C5=[N+]=[N-])=O)([H])[C@@](O[C@@H]7O[C@@H](C)[C@H](OC)[C@@H](OC)C7)(CC)[C@@H]8O[C@@H]9C[C@H](O)[C@@H](N(C)C)[C@H](C)O9)C%10=C8C=C%11C%10=C(O)C%12=C(O)C=CC(O)=C%12C%11=O; bioactivity: antibacterial, cytotoxic
- lomaiviticin E: C70H86N4O24, 1366.5632 Da; SMILES CC[C@@]1([C@H](C(=C2C(=CC3=C2C(=C4C(=O)C=CC(=O)C4=C3O)O)[C@H]1O[C@@H]5C[C@@H]([C@H]([C@@H](O5)C)N(C)C)O)O)[C@H]6C(=O)C7=C([C@H]([C@@]6(CC)O[C@H]8C[C@@H]([C@H]([C@@H](O8)C)OC)OC)O[C@@H]9C[C@@H]([C@H]([C@@H](O9)C)N(C)C)O)C(=[N+]=[N-])C1=C7C(=C2C(=O)C=CC(=O)C2=C1O)O)O[C@H]1C[C@@H]([C@H]([C@@H](O1)C)OC)OC; bioactivity: antibacterial, cytotoxic; database ids npatlas:NPA08789

Genes, in cluster order
- lom1 (AHZ61835.1): EmrB/QacA family drug resistance transporter. role: transport
- lom2 (AHZ61836.1): hypothetical protein
- lom3 (AHZ61837.1): ABC transporter-like protein. role: transport
- lom4 (AHZ61838.1): ABC transporter-like protein. role: transport
- lom5 (AHZ61839.1): glyoxalase/bleomycin resistance protein
- lom6 (AHZ61840.1): alpha,beta-hydrolase family protein. predicted role: biosynthetic, additional; domains PF00561, Abhydrolase_6
- lom7 (AHZ61841.1): SARP family regulatory protein. role: regulation
- lom8 (AHZ61842.1): AraC transcriptional regulator. role: regulation
- lom9 (AHZ61843.1): NDP-hexose 2,3-dehydratase. role: precursor biosynthesis
- lom10 (AHZ61844.1): hypothetical protein
- lom11 (AHZ61845.1): carboxymuconolactone decarboxylase/alkylhydroperoxidase
- lom12 (AHZ61846.1): peptidase C26, glutamine amidotransferase
- lom13 (AHZ61847.1): FAD-binding monooxygenase aromatic ring hydroxylase. role: tailoring
- lom14 (AHZ61848.1): protoporphyrinogen oxidase, amine oxidase. predicted role: biosynthetic, additional; domains DAO
- lom15 (AHZ61849.1): nuclease, transcriptional regulation. role: regulation
- lom16 (AHZ61850.1): FAD-binding monooxygenase. role: tailoring
- lom17 (AHZ61851.1): FAD-binding monooxygenase. role: tailoring
- lom18 (AHZ61852.1): short-chain dehydrogenase. role: tailoring; domain order PKS_KR
- lom19 (AHZ61853.1): NAD-dependent epimerase/dehydratase. role: tailoring
- lom20 (AHZ61854.1): DSBA oxidoreductase
- lom21 (AHZ61855.1): polyketide synthesis, cyclase. role: scaffold biosynthesis
- lom22 (AHZ61856.1): short-chain dehydrogenase/reductase. role: scaffold biosynthesis; domain order PKS_KR
- lom23 (AHZ61857.1): O-methyltransferase. role: tailoring
- lom24 (AHZ61858.1): FAD-binding monooxygenase. role: tailoring
- lom25 (AHZ61859.1): cyclase/dehydratase/aromatase. role: scaffold biosynthesis; domain order Polyketide_cyc2 - Polyketide_cyc2
- lom26 (AHZ61860.1): FAD-binding monooxygenase. role: tailoring
- lom27 (AHZ61861.1): FAD-binding monooxygenase. role: tailoring
- lom28 (AHZ61862.1): antibiotic biosynthesis monooxygenase. role: tailoring
- lom29 (AHZ61863.1): hypothetical protein. role: tailoring
- lom30 (AHZ61864.1): 4Fe-4S ferrodoxin. role: tailoring
- lom31 (AHZ61865.1): hypothetical protein
- lom32 (AHZ61866.1): glutamine synthetase. role: tailoring
- lom33 (AHZ61867.1): amidase. role: tailoring
- lom34 (AHZ61868.1): adenylosuccinate lyase. role: tailoring
- lom35 (AHZ61869.1): N-acetyltransferase GCN5. role: tailoring
- lom36 (AHZ61870.1): aminotransferase. predicted role: biosynthetic, additional; domain order Aminotran_1_2
- lom37 (AHZ61871.1): methyltransferase
- lom38 (AHZ61872.1): 3-isopropylmalate dehydrogenase
- lom39 (AHZ61873.1): aminotransferase
- lom40 (AHZ61874.1): 3-isopropylmalate dehydratase
- lom41 (AHZ61875.1): isopropylmalate isomerase
- lom42 (AHZ61876.1): pyruvate carboxyltransferase. predicted role: biosynthetic, additional; domains HMGL-like
- lom43 (AHZ61877.1): ABC-transporter-like protein. role: transport
- lom44 (AHZ61878.1): Rieske (2Fe-2S) domain containing protein
- lom45 (AHZ61879.1): glyoxalase/bleomycin resistance protein/dioxygenase. role: resistance/immunity
- lom46 (AHZ61880.1): glyoxalase/bleomycin resistance protein/dioxygenase
- lom47 (AHZ61881.1): TAP-domain containing protein; secreted peptidase. predicted role: biosynthetic, additional; domains PF00561
- lom48 (AHZ61882.1): glycosyltransferase. role: tailoring; domains MGT
- lom49 (AHZ61883.1): O-methyltransferase. role: precursor biosynthesis
- lom50 (AHZ61884.1): N-methyltransferase. role: precursor biosynthesis
- lom51 (AHZ61885.1): NAD-dependent epimerase/dehydratase. role: precursor biosynthesis; domain order NAD_binding_4
- lom52 (AHZ61886.1): dTDP-4-dehydrorhamnose 3,5 epimerase. role: precursor biosynthesis; domains dTDP_sugar_isom
- lom53 (AHZ61887.1): NDP-hexose-3-ketoreductase;oxidoreductase domain containing protein. role: precursor biosynthesis
- lom54 (AHZ61888.1): hypothetical protein
- lom55 (AHZ61889.1): glycosyltransferase. role: tailoring; domains MGT
- lom56 (AHZ61890.1): DegT/DnrJ/EryC1/StrS aminotransferase. role: precursor biosynthesis; domain order Aminotran_1_2
- lom57 (AHZ61891.1): dTDP-glucose 4,6-dehydratase. role: precursor biosynthesis; domain order NAD_binding_4
- lom58 (AHZ61892.1): beta-ketoacyl synthase. role: scaffold biosynthesis (shown by knock-out); domain order PKS_KS(Iterative-KS)
- lom59 (AHZ61893.1): beta-ketoacyl synthase, chain length factor. role: scaffold biosynthesis; domain order PKS_KS(Iterative-KS)
- lom60 (AHZ61894.1): phosphopantheine-binding protein; acyl carrier protein. role: scaffold biosynthesis (shown by activity assay); domain order ACP
- lom61 (AHZ61895.1): acyl transferase. role: scaffold biosynthesis; domain order PKS_AT
- lom62 (AHZ61896.1): acyl transferase/decarboxylase, LnmK-like protein. role: precursor biosynthesis (shown by activity assay)
- lom63 (AHZ61897.1): phosphopantheine-binding protein; acyl carrier protein. role: precursor biosynthesis (shown by activity assay); domain order ACP
- lom64 (AHZ61898.1): AraC transcriptional regulator. role: regulation
- lom65 (AHZ61899.1): glucose-1-phosphate thymidylytransferase. role: precursor biosynthesis; domains NTP_transf_3

References: PMID 23649992, PMID 25045187, PMID 24383813